superpathway of inositol phosphate compounds (part 1 of 2)
Source: HumanCyc, through Pathway Commons. Organism: Homo sapiens.
Pathway Commons derived these pairs by rule from the database's reactions. Any PMIDs belong to those reactions, and may not test the pair.

Binary relations derived from the pathway's reactions:
- p-hydroxymercuribenzoate affects INPP5D [PMID 8769125].
- adenosine affects PI4K2A [PMID 11244087, 11279162].
- 1-phosphatidyl-1D-myo-inositol 5-phosphate affects MTMR3 [PMID 11676921, 12646134].
- magnesium(2+) affects CDIPT [PMID 8110188, 9407135]; INPP5A [PMID 6285891, 8383126]; PIK3C2B [PMID 9830063].
- heparin affects PIP4K2A [PMID 2170402, 2538472, 9367159]; PIP5K1A [PMID 2170402, 8869744].
- manganese(2+) affects CDIPT [PMID 8110188, 9407135]; PIK3C3, PIK3R4 [PMID 7628435, 14681455, 16467569].
- 1,2-diacyl-sn-glycerol 3-phosphate affects PIP5K1A [PMID 2170402, 8157686].
- Each of zinc(2+), diphosphoric acid, hydrogenphosphate affects CDIPT [PMID 8110188, 9407135].
- calcium(2+) affects CDIPT [PMID 8110188, 9407135]; ITPKA [PMID 1847047, 9374536]; ITPKB [PMID 9374536, 11846419]; ITPKC [PMID 11085927]; PIK3C2B [PMID 9830063]; PLCB2 [PMID 1644792]; PLCD1 [PMID 9588182]; PLCG2 [PMID 12181444, 12359094].
- spermine(4+) affects PIP5K1A [PMID 2170402, 8869744].
- wortmannin affects PI4KB [PMID 9020160, 9148941, 9584208]; PIK3C2B [PMID 9830063]; PIK3C3, PIK3R4 [PMID 7628435]; PIK3CA [PMID 16227402, 19036708]; PIK3CG, PIK3R6 [PMID 7624799, 16476736]; PIK3R1 [PMID 19036708].
- 2,3-bisphosphonato-D-glycerate(5-) affects INPP5A [PMID 6285891, 8383126]; INPP5D [PMID 8769125].
- 1D-myo-inositol 1,3,4-trisphosphate(6-) affects ITPK1.
- CDIPT catalyses a step that precedes the step catalysed by PI4K2A [PMID 164238, 2425833, 8110188, 8662589, 9407135, 11279162 and 1 more]; PI4K2B, PI4KA [PMID 8110188, 9148941, 9407135, 10101268, 12324459]; PI4KB [PMID 164238, 2425833, 8110188, 8662589, 9148941, 9407135 and 1 more]; PIK3C3 [PMID 2425833, 7624799, 7628435, 7713498, 8110188, 8246984 and 12 more]; PIK3CG [PMID 2425833, 7624799, 7628435, 7713498, 8110188, 8246984 and 5 more]; PIK3R4 [PMID 7628435, 8110188, 9407135, 15602573, 18725538, 19270696 and 4 more].
- FIG4 catalyses a step that precedes the step catalysed by MTMR14 [PMID 17008356, 17556371]; MTMR3 [PMID 11676921, 17556371]; PIP4K2A [PMID 2538472, 9367159, 17556371]; PTEN [PMID 9593664, 17556371]; SACM1L [PMID 14527956, 17556371, 18950639].
- INPP5A catalyses a step that precedes the step catalysed by ITPK1 [PMID 8383126, 11042108].
- INPP5B catalyses a step that precedes the step catalysed by ITPK1 [PMID 1718960, 7721860, 7761412, 8662638, 8723348, 8769125 and 8 more]; PIK3C2A, PIK3C2B, PIK3R5 [PMID 1718960, 7624799, 7713498, 7721860, 7761412, 8246984 and 6 more]; PIK3C2G [PMID 1718960, 7624799, 7713498, 7721860, 7761412, 8246984 and 7 more]; PIK3R6 [PMID 1718960].
- INPP5D catalyses a step that precedes the step catalysed by ITPK1 [PMID 1718960, 7721860, 7761412, 8662638, 8723348, 8769125 and 8 more].
- INPP5J catalyses a step that precedes the step catalysed by ITPK1 [PMID 1718960, 7721860, 7761412, 8662638, 8723348, 8769125 and 8 more]; PIK3C2A [PMID 7624799, 9113989, 9286278, 9337861, 9428629, 9514948 and 17 more]; PIK3C2B, PIK3R5, PIK3R6 [PMID 7624799, 9113989, 9286278, 9428629, 9514948, 9516481 and 16 more]; PIK3C2G [PMID 7624799, 9113989, 9247130, 9286278, 9428629, 9514948 and 17 more].
- INPP5K catalyses a step that precedes the step catalysed by ITPK1 [PMID 10753883, 11042108]; PIK3C2A [PMID 7624799, 9113989, 9286278, 9337861, 9428629, 9514948 and 17 more]; PIK3C2B, PIK3R5, PIK3R6 [PMID 7624799, 9113989, 9286278, 9428629, 9514948, 9516481 and 16 more]; PIK3C2G [PMID 7624799, 9113989, 9247130, 9286278, 9428629, 9514948 and 17 more].
- INPPL1 catalyses a step that precedes the step catalysed by ITPK1 [PMID 1718960, 7721860, 7761412, 8662638, 8723348, 8769125 and 9 more].
- IP6K1 catalyses a step that precedes the step catalysed by IP6K2 [PMID 10827188, 11502751, 17412958, 18355727, 18981179]; IP6K3 [PMID 11502751, 17412958, 18355727, 18981179]; PPIP5K1, PPIP5K2 [PMID 10574768, 10827188, 11502751, 17412958, 17690096, 17702752 and 2 more].
- IP6K2 catalyses a step that precedes the step catalysed by IP6K1 [PMID 10827188, 11502751, 17412958, 18355727, 18981179]; IP6K3 [PMID 18981179]; PPIP5K1, PPIP5K2 [PMID 10574768, 10827188, 18981179].
- IP6K3 catalyses a step that precedes the step catalysed by IP6K1 [PMID 11502751, 17412958, 18355727, 18981179]; IP6K2 [PMID 18981179]; PPIP5K1, PPIP5K2 [PMID 11502751, 17412958, 17690096, 17702752, 18355727, 18981179].
- IPMK catalyses a step that precedes the step catalysed by INPP5A [PMID 8383126, 12223481]; INPP5B [PMID 1718960, 12223481]; INPP5D [PMID 8769125, 12223481]; INPP5J [PMID 10593988, 12223481]; INPP5K [PMID 10753883, 12223481]; INPPL1 [PMID 9824312, 12223481]; IP6K1, IP6K2 [PMID 10827188, 11502751, 12027805, 12223481, 16293229, 18355727]; IP6K3 [PMID 11502751, 12223481, 16293229]; IPPK [PMID 12027805, 12084730, 12223481, 16293229, 17702752, 17705785]; ITPK1, PPIP5K1, PPIP5K2 [PMID 12223481, 16293229]; MINPP1 [PMID 7832765, 12223481]; OCRL [PMID 7761412, 12223481]; SYNJ1 [PMID 8552192, 12223481]; SYNJ2 [PMID 9388224, 12223481].
- IPPK catalyses a step that precedes the step catalysed by IP6K1 [PMID 10574768, 10827188, 11502751, 12084730, 17412958, 17702752 and 3 more]; IP6K2 [PMID 10574768, 10827188, 11502751, 12084730, 17412958, 17702752 and 2 more]; IP6K3 [PMID 11502751, 12084730, 17412958, 17702752, 17705785, 18355727 and 1 more]; MINPP1 [PMID 7832765, 12084730]; PPIP5K1, PPIP5K2 [PMID 12084730, 17412958, 17690096, 17702752, 17705785, 18981179 and 1 more].
- ITPK1 catalyses a step that precedes the step catalysed by INPP5A [PMID 8383126]; INPP5B [PMID 1718960]; INPP5D [PMID 8769125]; INPP5J [PMID 10593988]; INPP5K [PMID 10753883]; INPPL1 [PMID 9824312]; IP6K1, IP6K3 [PMID 8662638, 10827188, 11042108, 11502751, 17616525, 18272466 and 1 more]; IP6K2 [PMID 10827188, 11042108]; IPMK [PMID 11042108, 11226235, 12223481]; IPPK [PMID 8662638, 11042108, 12084730, 17616525, 17702752, 17705785 and 1 more]; MINPP1 [PMID 7832765, 9923613, 11042108]; OCRL [PMID 7761412]; PPIP5K1, PPIP5K2 [PMID 11042108]; PTEN [PMID 8662638, 9593664, 10866302, 11042108, 18272466]; SYNJ1 [PMID 8552192]; SYNJ2 [PMID 9388224].
- ITPKA catalyses a step that precedes the step catalysed by INPP5A [PMID 1654894, 2906139, 7721860, 8006039, 8013665, 8383126 and 9 more]; INPP5B, INPP5D, INPPL1 [PMID 1654894, 1718960, 2906139, 7721860, 7761412, 8006039 and 17 more]; INPP5J, OCRL [PMID 1718960, 7721860, 7761412, 8723348, 8769125, 9374536 and 7 more]; INPP5K [PMID 9374536, 10753883]; IPMK [PMID 9374536]; SYNJ1 [PMID 1654894, 1718960, 2906139, 7721860, 7761412, 8006039 and 18 more]; SYNJ2 [PMID 9374536, 9388224].
- ITPKB catalyses a step that precedes the step catalysed by INPP5A [PMID 8383126, 9374536, 11846419]; INPP5B, INPP5D, INPP5J, OCRL [PMID 1718960, 7721860, 7761412, 8723348, 8769125, 9374536 and 8 more]; INPP5K [PMID 9374536, 10753883, 11846419]; INPPL1 [PMID 1718960, 7721860, 7761412, 8723348, 8769125, 9374536 and 9 more]; IPMK [PMID 9374536, 11846419]; SYNJ1 [PMID 1718960, 7721860, 7761412, 8552192, 8723348, 8769125 and 9 more]; SYNJ2 [PMID 9374536, 9388224, 11846419].
- ITPKC catalyses a step that precedes the step catalysed by INPP5A [PMID 1654894, 2906139, 7721860, 8006039, 8013665, 8383126 and 8 more]; INPP5B, INPP5D, INPPL1 [PMID 1654894, 1718960, 2906139, 7721860, 7761412, 8006039 and 16 more]; INPP5J, OCRL [PMID 1718960, 7721860, 7761412, 8723348, 8769125, 9430698 and 7 more]; INPP5K [PMID 10753883, 11085927]; IPMK [PMID 11085927]; SYNJ1 [PMID 1654894, 1718960, 2906139, 7721860, 7761412, 8006039 and 17 more]; SYNJ2 [PMID 9388224, 11085927].
- MINPP1 catalyses a step that precedes the step catalysed by INPP5A [PMID 7832765, 8383126, 9923613]; INPP5B [PMID 1718960, 7832765, 9923613]; INPP5J [PMID 7832765, 9923613, 10593988]; INPP5K [PMID 7832765, 9923613, 10753883]; INPPL1 [PMID 7832765, 9923613]; IP6K1, IP6K2 [PMID 7832765, 10827188]; IP6K3 [PMID 7832765, 11502751]; IPMK [PMID 7832765, 11226235, 12223481]; ITPK1, PPIP5K1, PPIP5K2 [PMID 7832765]; ITPKA [PMID 7832765, 9374536]; ITPKB [PMID 7832765, 9374536, 11846419]; ITPKC [PMID 7832765, 11085927]; OCRL [PMID 7761412, 7832765, 9923613]; SYNJ1 [PMID 7832765, 8552192, 9923613]; SYNJ2 [PMID 7832765, 9388224, 9923613].
- MTMR14 catalyses a step that precedes the step catalysed by PI4K2A [PMID 10224048, 11279162, 11302699, 11676921, 11733541, 11923287 and 10 more]; PI4K2B [PMID 9148941, 10101268, 10224048, 11279162, 11302699, 11676921 and 15 more]; PI4KA [PMID 9148941, 10101268, 12324459, 17008356, 19590496, 20059746 and 1 more]; PI4KB [PMID 9148941, 17008356]; PIP4K2A [PMID 2538472, 9367159, 10224048, 11676921, 12118066, 12646134 and 12 more]; PIP4K2C [PMID 9367159, 10224048, 11676921, 12118066, 12646134, 14660569 and 11 more].
- MTMR3 catalyses a step that precedes the step catalysed by PI4K2A [PMID 7556092, 9211928, 9367159, 10224048, 10358929, 11279162 and 14 more]; PI4K2B [PMID 9148941, 10101268, 10224048, 11279162, 11302699, 11676921 and 15 more]; PI4KA [PMID 9148941, 10101268, 11676921, 12324459, 19590496, 20059746 and 1 more]; PI4KB [PMID 7556092, 9148941, 9211928, 9367159, 10358929, 11676921]; PIP4K2A [PMID 2538472, 9367159, 10224048, 11676921, 12118066, 12646134 and 12 more]; PIP4K2C [PMID 9367159, 10224048, 11676921, 12118066, 12646134, 14660569 and 11 more].
- OCRL catalyses a step that precedes the step catalysed by ITPK1 [PMID 1718960, 7721860, 7761412, 8662638, 8723348, 8769125 and 8 more]; PIK3C2A [PMID 7624799, 7713498, 7721860, 7761412, 8246984, 8634694 and 12 more]; PIK3C2B, PIK3R5 [PMID 7624799, 7713498, 7721860, 7761412, 8246984, 9113989 and 5 more]; PIK3C2G [PMID 7624799, 7713498, 7721860, 7761412, 8246984, 8634694 and 13 more]; PIK3R6 [PMID 7761412].
- PI4K2A catalyses a step that precedes the step catalysed by PIK3C2A [PMID 164238, 7624799, 7713498, 8246984, 8662589, 9113989 and 21 more]; PIK3C2B [PMID 164238, 7624799, 7713498, 8246984, 8662589, 9113989 and 17 more]; PIK3C2G [PMID 164238, 7624799, 7713498, 8246984, 8662589, 9113989 and 21 more]; PIK3R5 [PMID 164238, 2174051, 7624799, 7713498, 8246984, 8662589 and 23 more]; PIK3R6 [PMID 7624799, 9113989, 9286278, 9514948, 9516481, 9830063 and 11 more]; PIP4K2B [PMID 164238, 7852364, 8662589, 8841185, 8955136, 11279162 and 1 more]; PIP5K1A [PMID 164238, 1850246, 1851250, 2170402, 2174884, 7852364 and 23 more]; PIP5K1B, PIP5K1C [PMID 164238, 1850246, 1851250, 2174884, 7852364, 8042983 and 26 more]; PIP5KL1, PLCB1 [PMID 11279162]; PLCB3, PLCB4, PLCG1, PLCH2 [PMID 164238, 1644792, 2167438, 7607669, 7612006, 7633416 and 23 more].
- PI4K2B catalyses a step that precedes the step catalysed by PIK3C2A [PMID 7624799, 9113989, 9286278, 9337861, 9405935, 9514948 and 17 more]; PIK3C2B, PIK3R5, PIK3R6 [PMID 7624799, 9113989, 9286278, 9514948, 9516481, 9830063 and 11 more]; PIK3C2G [PMID 7624799, 9113989, 9247130, 9286278, 9405935, 9514948 and 16 more]; PIP4K2B, PIP5KL1, PLCB1, PLCB3, PLCB4, PLCG1, PLCH2 [PMID 12324459]; PIP5K1A [PMID 2170402, 9211928, 11279162, 11923287, 12324459, 12422219 and 12 more]; PIP5K1B, PIP5K1C [PMID 9211928, 9535851, 11279162, 11923287, 12324459, 12422219 and 12 more].
- PI4KA catalyses a step that precedes the step catalysed by PIK3C2A [PMID 9148941, 9337861, 9405935, 9516481, 9878262, 10101268 and 6 more]; PIK3C2B [PMID 9148941, 9830063]; PIK3C2G [PMID 9148941, 9247130, 9405935, 9516481, 9878262, 10101268 and 6 more]; PIK3R5, PIK3R6, PIP4K2B, PIP5KL1, PLCB1, PLCB3, PLCB4, PLCG1, PLCH2 [PMID 9148941]; PIP5K1A [PMID 2170402, 9148941]; PIP5K1B, PIP5K1C [PMID 9148941, 9535851].
- PI4KB catalyses a step that precedes the step catalysed by PIK3C2A [PMID 164238, 7624799, 7713498, 7961848, 8246984, 8662589 and 18 more]; PIK3C2B [PMID 164238, 7624799, 7713498, 7961848, 8246984, 8662589 and 10 more]; PIK3C2G [PMID 164238, 7624799, 7713498, 7961848, 8246984, 8662589 and 19 more]; PIK3R5 [PMID 164238, 2174051, 7624799, 7713498, 8246984, 8662589 and 11 more]; PIK3R6, PIP5KL1, PLCB1 [PMID 9148941]; PIP4K2B [PMID 164238, 7852364, 8662589, 8841185, 8955136, 9043658 and 6 more]; PIP5K1A [PMID 164238, 1850246, 1851250, 2170402, 2174884, 7852364 and 12 more]; PIP5K1B, PIP5K1C [PMID 164238, 1850246, 1851250, 2174884, 7852364, 7961848 and 12 more]; PLCB3, PLCB4, PLCG1, PLCH2 [PMID 164238, 1644792, 2167438, 7607669, 7612006, 7633416 and 23 more].
- PIK3C3 catalyses a step that precedes the step catalysed by PIKFYVE [PMID 7628435, 8999962, 10419465, 10567352, 10766823, 10805725 and 5 more]; PIP4K2A [PMID 2538472, 7624799, 7628435, 7713498, 8246984, 9043658 and 9 more].
- PIK3CA catalyses a step that precedes the step catalysed by INPP5B [PMID 1718960, 2174051, 7624799, 7713498, 8246984, 9113989 and 4 more]; INPP5D, INPPL1 [PMID 1374684, 1381348, 1652056, 2174051, 2466336, 2833705 and 171 more]; INPP5K [PMID 1374684, 1381348, 2466336, 2833705, 7543144, 7624799 and 126 more]; OCRL [PMID 7761412, 19036708]; SYNJ1 [PMID 2174051, 7624799, 7713498, 8246984, 8552192, 9113989 and 4 more]; SYNJ2 [PMID 2174051, 7624799, 7713498, 8246984, 9113989, 9388224 and 4 more].
- PIK3CB catalyses a step that precedes the step catalysed by INPP5B [PMID 1718960, 2174051, 7624799, 7713498, 8246984, 9113989 and 5 more]; INPP5D, INPPL1 [PMID 1374684, 1381348, 1652056, 2174051, 2466336, 2833705 and 171 more]; INPP5K [PMID 1374684, 1381348, 2466336, 2833705, 7543144, 7624799 and 127 more]; OCRL [PMID 7761412, 8246984, 11752399, 11916960]; SYNJ1 [PMID 2174051, 7624799, 7713498, 8246984, 8552192, 9113989 and 5 more]; SYNJ2 [PMID 2174051, 7624799, 7713498, 8246984, 9113989, 9388224 and 5 more].
- PIK3CD catalyses a step that precedes the step catalysed by INPP5B [PMID 1718960, 2174051, 7624799, 7713498, 8246984, 9113989 and 3 more]; INPP5D [PMID 1372019, 1374684, 1381348, 2174051, 2466336, 2833705 and 135 more]; INPP5K [PMID 1372019, 1374684, 1381348, 2466336, 2833705, 7543144 and 130 more]; INPPL1 [PMID 1372019, 1374684, 1381348, 2174051, 2466336, 2833705 and 136 more]; OCRL [PMID 7761412, 9113989]; SYNJ1 [PMID 2174051, 7624799, 7713498, 8246984, 8552192, 9113989 and 3 more]; SYNJ2 [PMID 2174051, 7624799, 7713498, 8246984, 9113989, 9388224 and 3 more].
- PIK3CG catalyses a step that precedes the step catalysed by INPP5B [PMID 1718960, 2174051, 7624799, 7713498, 8246984, 9113989 and 4 more]; INPP5D, INPPL1 [PMID 1374684, 1381348, 1652056, 2174051, 2466336, 2833705 and 169 more]; INPP5K [PMID 1374684, 1381348, 2466336, 2833705, 7543144, 7624799 and 126 more]; OCRL [PMID 7624799, 7761412, 12507995, 16476736]; PIKFYVE [PMID 17956977]; PIP4K2A [PMID 2538472, 7624799, 7628435, 7713498, 8246984, 9043658 and 9 more]; SYNJ1 [PMID 2174051, 7624799, 7713498, 8246984, 8552192, 9113989 and 4 more]; SYNJ2 [PMID 2174051, 7624799, 7713498, 8246984, 9113989, 9388224 and 4 more].
- PIK3R1 catalyses a step that precedes the step catalysed by INPP5B [PMID 1718960, 2174051, 7624799, 7713498, 8246984, 9113989 and 4 more]; INPP5D, INPPL1 [PMID 1372019, 1374684, 1381348, 1652056, 2174051, 2466336 and 176 more]; INPP5K [PMID 1372019, 1374684, 1381348, 2466336, 2833705, 7543144 and 131 more]; OCRL [PMID 7761412, 19036708]; SYNJ1 [PMID 2174051, 7624799, 7713498, 8246984, 8552192, 9113989 and 4 more]; SYNJ2 [PMID 2174051, 7624799, 7713498, 8246984, 9113989, 9388224 and 4 more].
- PIK3R2 catalyses a step that precedes the step catalysed by INPP5B [PMID 1718960, 2174051, 7624799, 7713498, 8246984, 9113989 and 3 more]; INPP5D [PMID 1374684, 1381348, 2174051, 2466336, 2833705, 7543144 and 130 more]; INPP5K [PMID 1374684, 1381348, 2466336, 2833705, 7543144, 7624799 and 125 more]; INPPL1 [PMID 1374684, 1381348, 2174051, 2466336, 2833705, 7543144 and 131 more]; OCRL [PMID 7761412, 9113989]; SYNJ1 [PMID 2174051, 7624799, 7713498, 8246984, 8552192, 9113989 and 3 more]; SYNJ2 [PMID 2174051, 7624799, 7713498, 8246984, 9113989, 9388224 and 3 more].
- PIK3R3 catalyses a step that precedes the step catalysed by INPP5B [PMID 1718960, 2174051, 7624799, 7713498, 8246984, 9113989 and 5 more]; INPP5D [PMID 1374684, 1381348, 2174051, 2466336, 2833705, 7543144 and 132 more]; INPP5K [PMID 1374684, 1381348, 2466336, 2833705, 7543144, 7624799 and 127 more]; INPPL1 [PMID 1374684, 1381348, 2174051, 2466336, 2833705, 7543144 and 133 more]; OCRL [PMID 7761412, 8246984, 11752399, 11916960]; SYNJ1 [PMID 2174051, 7624799, 7713498, 8246984, 8552192, 9113989 and 5 more]; SYNJ2 [PMID 2174051, 7624799, 7713498, 8246984, 9113989, 9388224 and 5 more].
- PIK3R4 catalyses a step that precedes the step catalysed by PIKFYVE [PMID 7628435, 8999962, 10419465, 10567352, 10766823, 10805725 and 5 more]; PIP4K2A [PMID 2538472, 7628435, 9367159].
- PIK3R5 catalyses a step that precedes the step catalysed by INPP5B [PMID 1718960, 2174051, 7624799, 7713498, 8246984, 9113989 and 3 more]; INPP5D [PMID 1374684, 1381348, 2174051, 2466336, 2833705, 7543144 and 130 more]; INPP5K [PMID 1374684, 1381348, 2466336, 2833705, 7543144, 7624799 and 126 more]; INPPL1 [PMID 1374684, 1381348, 2174051, 2466336, 2833705, 7543144 and 131 more]; OCRL [PMID 7761412, 12507995]; SYNJ1 [PMID 2174051, 7624799, 7713498, 8246984, 8552192, 9113989 and 3 more]; SYNJ2 [PMID 2174051, 7624799, 7713498, 8246984, 9113989, 9388224 and 3 more].
- PIK3R6 catalyses a step that precedes the step catalysed by INPP5B [PMID 1718960, 7624799, 16476736]; INPP5D, INPPL1 [PMID 1374684, 1381348, 1652056, 2466336, 2833705, 7543144 and 164 more]; INPP5K [PMID 1374684, 1381348, 2466336, 2833705, 7543144, 7624799 and 125 more]; OCRL [PMID 7624799, 7761412, 16476736]; SYNJ1 [PMID 7624799, 8552192, 16476736]; SYNJ2 [PMID 7624799, 9388224, 16476736].
- PIKFYVE catalyses a step that precedes the step catalysed by MTMR14 [PMID 17008356, 17956977]; MTMR3 [PMID 11676921, 17956977].
- PIP4K2A catalyses a step that precedes the step catalysed by INPP5B [PMID 1718960, 2538472, 9367159]; INPP5J, INPP5K [PMID 2538472, 9367159, 9428629, 10224048, 10593988, 10753883 and 8 more]; OCRL [PMID 2538472, 7761412, 9367159]; PIK3CA [PMID 164238, 1374684, 1381348, 2174051, 2466336, 2538472 and 134 more]; PIK3CB, PIK3R3 [PMID 164238, 1374684, 1381348, 2174051, 2466336, 2538472 and 130 more]; PIK3CD [PMID 164238, 1372019, 1374684, 1381348, 2174051, 2466336 and 133 more]; PIK3CG [PMID 164238, 1374684, 1381348, 2174051, 2466336, 2538472 and 133 more]; PIK3R1 [PMID 164238, 1372019, 1374684, 1381348, 2174051, 2466336 and 134 more]; PIK3R2, PIK3R5 [PMID 164238, 1374684, 1381348, 2174051, 2466336, 2538472 and 128 more]; PIK3R6 [PMID 1374684, 1381348, 2466336, 2538472, 2833705, 7543144 and 120 more]; PLCB1, PLCB2 [PMID 1333955, 1374290, 1376928, 1599430, 1644792, 1705565 and 30 more]; PLCB3 [PMID 164238, 1333955, 1374290, 1376928, 1599430, 1644792 and 50 more]; PLCB4, PLCG1 [PMID 164238, 1333955, 1644792, 2167438, 2538472, 2550068 and 42 more]; PLCD1 [PMID 164238, 1333955, 1644792, 2167438, 2538472, 2550068 and 39 more]; PLCD3, PLCE1, PLCH1, PLCH2, PLCZ1 [PMID 164238, 1333955, 1644792, 2167438, 2538472, 2550068 and 38 more]; PLCD4 [PMID 164238, 1644792, 2167438, 2538472, 7607669, 7612006 and 22 more]; PLCG2 [PMID 164238, 1333955, 1374290, 1374684, 1376928, 1381348 and 171 more]; SYNJ1 [PMID 2538472, 8552192, 9367159, 9428629, 10224048, 10593988 and 9 more]; SYNJ2 [PMID 2538472, 9367159, 9388224, 9428629, 10224048, 10593988 and 9 more].
- PIP4K2B catalyses a step that precedes the step catalysed by PIK3CA [PMID 164238, 1374684, 1381348, 2174051, 2466336, 2833705 and 133 more]; PIK3CB, PIK3R3 [PMID 164238, 1374684, 1381348, 2174051, 2466336, 2833705 and 129 more]; PIK3CD [PMID 164238, 1372019, 1374684, 1381348, 2174051, 2466336 and 132 more]; PIK3CG [PMID 164238, 1374684, 1381348, 2174051, 2466336, 2833705 and 132 more]; PIK3R1 [PMID 164238, 1372019, 1374684, 1381348, 2174051, 2466336 and 133 more]; PIK3R2, PIK3R5 [PMID 164238, 1374684, 1381348, 2174051, 2466336, 2833705 and 127 more]; PIK3R6 [PMID 1374684, 1381348, 2466336, 2833705, 7543144, 7624799 and 119 more]; PIP4P1, PIP4P2 [PMID 16365287]; PLCB1, PLCB2 [PMID 1333955, 1374290, 1376928, 1599430, 1644792, 1705565 and 29 more]; PLCB3 [PMID 164238, 1333955, 1374290, 1376928, 1599430, 1644792 and 49 more]; PLCB4, PLCG1 [PMID 164238, 1333955, 1644792, 2167438, 2550068, 2841328 and 41 more]; PLCD1 [PMID 164238, 1333955, 1644792, 2167438, 2550068, 2841328 and 38 more]; PLCD3, PLCE1, PLCH1, PLCH2, PLCZ1 [PMID 164238, 1333955, 1644792, 2167438, 2550068, 2841328 and 37 more]; PLCD4 [PMID 164238, 1644792, 2167438, 7607669, 7612006, 7633416 and 20 more]; PLCG2 [PMID 164238, 1333955, 1374290, 1374684, 1376928, 1381348 and 170 more].
- PIP4K2C catalyses a step that precedes the step catalysed by INPP5B [PMID 1718960]; INPP5J, INPP5K [PMID 9367159, 9428629, 10224048, 10593988, 10753883, 11084340 and 7 more]; OCRL [PMID 7761412]; PIK3CA [PMID 164238, 1374684, 1381348, 2174051, 2466336, 2833705 and 133 more]; PIK3CB, PIK3R3 [PMID 164238, 1374684, 1381348, 2174051, 2466336, 2833705 and 129 more]; PIK3CD [PMID 164238, 1372019, 1374684, 1381348, 2174051, 2466336 and 132 more]; PIK3CG [PMID 164238, 1374684, 1381348, 2174051, 2466336, 2833705 and 132 more]; PIK3R1 [PMID 164238, 1372019, 1374684, 1381348, 2174051, 2466336 and 133 more]; PIK3R2, PIK3R5 [PMID 164238, 1374684, 1381348, 2174051, 2466336, 2833705 and 127 more]; PIK3R6 [PMID 1374684, 1381348, 2466336, 2833705, 7543144, 7624799 and 119 more]; PLCB1, PLCB2 [PMID 1333955, 1374290, 1376928, 1599430, 1644792, 1705565 and 29 more]; PLCB3 [PMID 164238, 1333955, 1374290, 1376928, 1599430, 1644792 and 49 more]; PLCB4, PLCG1 [PMID 164238, 1333955, 1644792, 2167438, 2550068, 2841328 and 41 more]; PLCD1 [PMID 164238, 1333955, 1644792, 2167438, 2550068, 2841328 and 38 more]; PLCD3, PLCE1, PLCH1, PLCH2, PLCZ1 [PMID 164238, 1333955, 1644792, 2167438, 2550068, 2841328 and 37 more]; PLCD4 [PMID 164238, 1644792, 2167438, 7607669, 7612006, 7633416 and 20 more]; PLCG2 [PMID 164238, 1333955, 1374290, 1374684, 1376928, 1381348 and 170 more]; SYNJ1 [PMID 8552192, 9367159, 9428629, 10224048, 10593988, 10753883 and 8 more]; SYNJ2 [PMID 9367159, 9388224, 9428629, 10224048, 10593988, 10753883 and 8 more].
- PIP5K1A catalyses a step that precedes the step catalysed by PIK3CA [PMID 164238, 1374684, 1381348, 1652056, 2170402, 2174051 and 178 more]; PIK3CB [PMID 164238, 1374684, 1381348, 1652056, 2170402, 2174051 and 172 more]; PIK3CD [PMID 164238, 1372019, 1374684, 1381348, 2170402, 2174051 and 144 more]; PIK3CG [PMID 164238, 1374684, 1381348, 1652056, 2170402, 2174051 and 172 more]; PIK3R1 [PMID 164238, 1372019, 1374684, 1381348, 1652056, 2170402 and 180 more]; PIK3R2, PIK3R5 [PMID 164238, 1374684, 1381348, 2170402, 2174051, 2466336 and 139 more]; PIK3R3 [PMID 164238, 1374684, 1381348, 2170402, 2174051, 2466336 and 141 more]; PIK3R6 [PMID 1374684, 1381348, 1652056, 2170402, 2466336, 2833705 and 159 more]; PIP4P1, PIP4P2 [PMID 2170402, 16365287]; PLCB1, PLCB2 [PMID 1319997, 1328213, 1333955, 1374290, 1376928, 1599430 and 76 more]; PLCB3 [PMID 164238, 1319997, 1328213, 1333955, 1374290, 1376928 and 96 more]; PLCB4 [PMID 164238, 1333955, 1644792, 2167438, 2170402, 2550068 and 51 more]; PLCD1 [PMID 164238, 1333955, 1644792, 2167438, 2170402, 2550068 and 48 more]; PLCD3, PLCE1, PLCH1, PLCH2, PLCZ1 [PMID 164238, 1333955, 1644792, 2167438, 2170402, 2550068 and 47 more]; PLCD4 [PMID 164238, 1644792, 2167438, 2170402, 7607669, 7612006 and 21 more]; PLCG1 [PMID 164238, 1319997, 1333955, 1644792, 1708307, 2167438 and 81 more]; PLCG2 [PMID 164238, 1319997, 1333955, 1374290, 1374684, 1376928 and 207 more].
- PIP5K1B catalyses a step that precedes the step catalysed by PIK3CA [PMID 164238, 1374684, 1381348, 1652056, 2174051, 2466336 and 177 more]; PIK3CB [PMID 164238, 1374684, 1381348, 1652056, 2174051, 2466336 and 175 more]; PIK3CD [PMID 164238, 1372019, 1374684, 1381348, 2174051, 2466336 and 144 more]; PIK3CG [PMID 164238, 1374684, 1381348, 1652056, 2174051, 2466336 and 175 more]; PIK3R1 [PMID 164238, 1372019, 1374684, 1381348, 1652056, 2174051 and 179 more]; PIK3R2, PIK3R5 [PMID 164238, 1374684, 1381348, 2174051, 2466336, 2833705 and 139 more]; PIK3R3 [PMID 164238, 1374684, 1381348, 2174051, 2466336, 2833705 and 141 more]; PIK3R6 [PMID 1374684, 1381348, 1652056, 2466336, 2833705, 7543144 and 162 more]; PIP4P1, PIP4P2 [PMID 9535851, 16365287]; PLCB1, PLCB2 [PMID 1328213, 1333955, 1374290, 1376928, 1599430, 1644792 and 72 more]; PLCB3 [PMID 164238, 1328213, 1333955, 1374290, 1376928, 1599430 and 92 more]; PLCB4 [PMID 164238, 1333955, 1644792, 2167438, 2550068, 2841328 and 51 more]; PLCD1 [PMID 164238, 1333955, 1644792, 2167438, 2550068, 2841328 and 48 more]; PLCD3, PLCE1, PLCH1, PLCH2, PLCZ1 [PMID 164238, 1333955, 1644792, 2167438, 2550068, 2841328 and 47 more]; PLCD4 [PMID 164238, 1644792, 2167438, 7607669, 7612006, 7633416 and 21 more]; PLCG1 [PMID 164238, 1333955, 1644792, 1708307, 2167438, 2550068 and 74 more]; PLCG2 [PMID 164238, 1333955, 1374290, 1374684, 1376928, 1381348 and 203 more].
- PIP5K1C catalyses a step that precedes the step catalysed by PIK3CA [PMID 164238, 1374684, 1381348, 1652056, 2174051, 2466336 and 181 more]; PIK3CB [PMID 164238, 1374684, 1381348, 1652056, 2174051, 2466336 and 175 more]; PIK3CD [PMID 164238, 1372019, 1374684, 1381348, 2174051, 2466336 and 144 more]; PIK3CG [PMID 164238, 1374684, 1381348, 1652056, 2174051, 2466336 and 175 more]; PIK3R1 [PMID 164238, 1372019, 1374684, 1381348, 1652056, 2174051 and 183 more]; PIK3R2, PIK3R5 [PMID 164238, 1374684, 1381348, 2174051, 2466336, 2833705 and 139 more]; PIK3R3 [PMID 164238, 1374684, 1381348, 2174051, 2466336, 2833705 and 141 more]; PIK3R6 [PMID 1374684, 1381348, 1652056, 2466336, 2833705, 7543144 and 162 more]; PIP4P1, PIP4P2 [PMID 9535851, 16365287]; PLCB1, PLCB2 [PMID 1328213, 1333955, 1374290, 1376928, 1599430, 1644792 and 72 more]; PLCB3 [PMID 164238, 1328213, 1333955, 1374290, 1376928, 1599430 and 92 more]; PLCB4 [PMID 164238, 1333955, 1644792, 2167438, 2550068, 2841328 and 51 more]; PLCD1 [PMID 164238, 1333955, 1644792, 2167438, 2550068, 2841328 and 48 more]; PLCD3, PLCE1, PLCH1, PLCH2, PLCZ1 [PMID 164238, 1333955, 1644792, 2167438, 2550068, 2841328 and 47 more]; PLCD4 [PMID 164238, 1644792, 2167438, 7607669, 7612006, 7633416 and 21 more]; PLCG1 [PMID 164238, 1333955, 1644792, 1708307, 2167438, 2550068 and 77 more]; PLCG2 [PMID 164238, 1333955, 1374290, 1374684, 1376928, 1381348 and 203 more].
- PIP5KL1 catalyses a step that precedes the step catalysed by PIK3CA, PIK3R1 [PMID 19036708]; PIK3CB, PIK3R3 [PMID 8246984, 11752399, 11916960]; PIK3CD, PIK3R2 [PMID 9113989]; PIK3CG [PMID 7624799, 12507995, 16476736]; PIK3R5 [PMID 12507995]; PIK3R6 [PMID 7624799, 16476736]; PIP4P1, PIP4P2 [PMID 16365287]; PLCB1, PLCB3, PLCB4, PLCD3, PLCD4, PLCG1, PLCH1, PLCH2, PLCZ1; PLCB2 [PMID 1644792]; PLCD1 [PMID 9588182]; PLCE1 [PMID 11022047]; PLCG2 [PMID 12181444, 12359094].
- PLCB1 catalyses a step that precedes the step catalysed by INPP5A [PMID 1333955, 1374290, 1376928, 1599430, 1644792, 1705565 and 33 more]; INPP5B, INPP5J, OCRL [PMID 1333955, 1374290, 1376928, 1599430, 1644792, 1705565 and 32 more]; INPP5K [PMID 10753883, 24076015]; INPPL1 [PMID 24076015]; IPMK [PMID 12223481, 24076015]; ITPKA [PMID 1333955, 1374290, 1376928, 1599430, 1644792, 1705565 and 27 more]; ITPKB [PMID 1333955, 1374290, 1376928, 1599430, 1644792, 1705565 and 28 more]; ITPKC [PMID 1333955, 1374290, 1376928, 1599430, 1644792, 1705565 and 27 more]; SYNJ1 [PMID 1333955, 1374290, 1376928, 1599430, 1644792, 1705565 and 33 more]; SYNJ2 [PMID 9388224, 24076015].

Genes (68): CDIPT, FIG4, INPP5A, INPP5B, INPP5D, INPP5J, INPP5K, INPPL1, IP6K1, IP6K2, IP6K3, IPMK, IPPK, ITPK1, ITPKA, ITPKB, ITPKC, MINPP1, MTMR14, MTMR3, OCRL, PI4K2A, PI4K2B, PI4KA, PI4KB, PIK3C2A, PIK3C2B, PIK3C2G, PIK3C3, PIK3CA, PIK3CB, PIK3CD, PIK3CG, PIK3R1, PIK3R2, PIK3R3, PIK3R4, PIK3R5, PIK3R6, PIKFYVE, PIP4K2A, PIP4K2B, PIP4K2C, PIP4P1, PIP4P2, PIP5K1A, PIP5K1B, PIP5K1C, PIP5KL1, PLCB1, PLCB2, PLCB3, PLCB4, PLCD1, PLCD3, PLCD4, PLCE1, PLCG1, PLCG2, PLCH1, PLCH2, PLCZ1, PPIP5K1, PPIP5K2, PTEN, SACM1L, SYNJ1, SYNJ2
Small molecules (38): 1,2-diacyl-sn-glycerol; 1,2-diacyl-sn-glycerol 3-phosphate; 1,5-bis(diphospho)-1D-myo-inositol 2,3,4,6-tetrakisphosphate(14-); 1-diphospho-1D-myo-inositol 2,3,4,5,6-pentakisphosphate(13-); 1-phosphatidyl-1D-myo-inositol 3,4,5-trisphosphate; 1-phosphatidyl-1D-myo-inositol 3,4-bisphosphate; 1-phosphatidyl-1D-myo-inositol 3,5-bisphosphate; 1-phosphatidyl-1D-myo-inositol 3-phosphate; 1-phosphatidyl-1D-myo-inositol 4,5-bisphosphate; 1-phosphatidyl-1D-myo-inositol 4-phosphate; 1-phosphatidyl-1D-myo-inositol 5-phosphate; 1D-myo-inositol 1,3,4,5-tetrakisphosphate(8-); 1D-myo-inositol 1,3,4-trisphosphate(6-); 1D-myo-inositol 1,4,5,6-tetrakisphosphate(8-); 1D-myo-inositol 1,4,5-trisphosphate(6-); 1D-myo-inositol 3,4,5,6-tetrakisphosphate(8-); 1D-myo-inositol 3-diphosphate 1,2,4,5,6-pentakisphosphate; 2,3-bisphosphonato-D-glycerate(5-); 3,5-bis(diphospho)-1D-myo-inositol 1,2,4,6-tetrakisphosphate; 5-diphospho-1D-myo-inositol pentakisphosphate(13-); CDP-diacylglycerol; a 1-phosphatidyl-1D-myo-inositol; adenosine; calcium(2+); cytidine 5'-monophosphate(2-); diphosphoric acid; heparin; hydrogenphosphate; magnesium(2+); manganese(2+); myo-inositol; myo-inositol 1,3,4,5,6-pentakisphosphate; myo-inositol 1,3,4,6-tetrakisphosphate(8-); myo-inositol hexakisphosphate(12-); p-hydroxymercuribenzoate; spermine(4+); wortmannin; zinc(2+)